# Propargite
KEGG compound C18602
Also called: BPPS

[Properties]
* Formula: C19H26O4S
* Exact mass: 350.1552
* Mol weight: 350.47

[Classification]
* Pesticides > Pesticides > Insecticides > Acaricides

[Cross-references]
* CAS: 2312-35-8
* PubChem: 124489276
